Organism: Homo sapiens
Type: enzyme
General function: Involved in guanyl-nucleotide exchange factor activity
Specific function: Probable guanine nucleotide exchange factor (GEF)
Domains: RasGEF (PF00617), RasGEF_N (PF00618)

## Associated metabolites
Guanosine triphosphate; Guanosine diphosphate; Guanosine monophosphate

## Gene Ontology
Component: cell part; intracellular
Function: nucleoside-triphosphatase regulator activity; gtpase regulator activity; guanyl-nucleotide exchange factor activity; enzyme regulator activity
Process: intracellular signal transduction; small gtpase mediated signal transduction; regulation of cell communication; regulation of signal transduction; regulation of small gtpase mediated signal transduction; signal transduction; regulation of cellular process; regulation of biological process; biological regulation

## References
PMID 14702039, PMID 15164054, PMID 11214970

Protein: Protein very KIND (gene KNDC1, UniProt Q76NI1, HMDBP11014, locus 10q26.3); also called Cerebral protein 9, KIND domain-containing protein 1, Kinase non-catalytic C-lobe domain-containing protein 1, Ras-GEF domain-containing family member 2